1,4-dihydroxy-2-naphthoate biosynthesis in Photorhabdus laumondii subsp. laumondii (strain DSM 15139 / CIP 105565 / TT01) (Photorhabdus luminescens subsp. laumondii)

Class: Quinol/quinone metabolism

Sub-pathway: 1,4-dihydroxy-2-naphthoate from chorismate
Step 2 of 7: 2-succinyl-5-enolpyruvyl-6-hydroxy-3-cyclohexene-1-carboxylate synthase, gene menD (plu3073), UniProt Q7N2K3, EC 2.2.1.9
  isochorismate + 2-oxoglutarate + H(+) = 5-enolpyruvoyl-6-hydroxy-2-succinyl-cyclohex-3-ene-1-carboxylate + CO2 [RHEA:25593]
  Cofactors: Mg(2+), Mn(2+), thiamine diphosphate
  Evidence for the pathway: by sequence model
Step 3 of 7: 2-succinyl-6-hydroxy-2,4-cyclohexadiene-1-carboxylate synthase, gene menH (plu3072), UniProt Q7N2K4, EC 4.2.99.20
  5-enolpyruvoyl-6-hydroxy-2-succinyl-cyclohex-3-ene-1-carboxylate = (1R,6R)-6-hydroxy-2-succinyl-cyclohexa-2,4-diene-1-carboxylate + pyruvate [RHEA:25597]
  Function: Catalyzes a proton abstraction reaction that results in 2,5-elimination of pyruvate from 2-succinyl-5-enolpyruvyl-6-hydroxy-3-cyclohexene-1-carboxylate (SEPHCHC) and the formation of 2-succinyl-6-hydroxy-2,4-cyclohexadiene-1-carboxylate (SHCHC).
  Evidence for the pathway: by sequence model
Step 4 of 7: o-succinylbenzoate synthase, gene menC (plu3070), UniProt Q7N2K6, EC 4.2.1.113
  (1R,6R)-6-hydroxy-2-succinyl-cyclohexa-2,4-diene-1-carboxylate = 2-succinylbenzoate + H2O [RHEA:10196]
  Cofactors: a divalent metal cation
  Evidence for the pathway: by sequence model
